An enzyme class
Reactions measured:
- UDPglucose + Phenylthioacetohydroximate <-> UDP + Desulfoglucotropeolin

EC 2.4.1.195, N-hydroxythioamide S-beta-glucosyltransferase (SABIO-RK enzyme)
Other names: UDP-glucose:N-hydroxy-2-phenylethanethioamide S-beta-D-glucosyltransferase; desulfoglucosinolate-uridine diphosphate glucosyltransferase; uridine diphosphoglucose-thiohydroximate glucosyltransferase; thiohydroximate beta-D-glucosyltransferase; UDPG:thiohydroximate glucosyltransferase; thiohydroximate S-glucosyltransferase; thiohydroximate glucosyltransferase; UDP-glucose:thiohydroximate S-beta-D-glucosyltransferase
Class: Transferases > Glycosyltransferases > Hexosyltransferases